The Putative Chemoreceptor (PCR) Family (TC 1.A.153)
====================================================

Transporter Classification Database family. Class 1: Channels/Pores; subclass 1.A: α-Type Channels.

The Putative Chemoreceptor (PCR) Family These protein are found in animals (Tardigrade, i.e., (Water bears), and are diverse in sequence, but they have the usual 2 or 3 + 2 + 2 + 1 TMS topology. They are presumed to resemble Odorant Receptors of TC family # 1.A.69 (Himmel et al. 2023). After two iterations with PSI-BLAST, members of family 1.A.69 come up in large numbers.